6-hydroxyteasterone (cpd32256) in ModelSEED biochemistry

formula C28H50O4, charge 0, mass 450.701; SMILES CC(C)[C@H](C)[C@@H](O)[C@H](O)[C@@H](C)[C@H]1CC[C@H]2[C@@H]3C[C@H](O)[C@H]4C[C@@H](O)CC[C@]4(C)[C@H]3CC[C@]12C; InChIKey QQPPQQNYVDYNAA-QJZSHHPBSA-N

Synonyms: 6alpha-hydroxyteasterone

MetaCyc CPD-17421; ChEBI 188499

Formed in:
- O2 + 6-Deoxoteasterone + Reduced flavin <=> H2O + H+ + Flavin + 6-hydroxyteasterone (rxn46923)
- O2 + 6-Deoxoteasterone + reduced [NADPH--hemoprotein reductase] <=> H2O + H+ + 6-hydroxyteasterone + oxidized [NADPH--hemoprotein reductase] (rxn56823)
Consumed in:
- O2 + Reduced flavin + 6-hydroxyteasterone <=> 2 H2O + H+ + Flavin + Teasterone (rxn42217)